Organism: Homo sapiens
Source: UniProt family, family

Members (4):
- MEF2A, MEF2B, MEF2C, MEF2D

Category: MEF2